R,S-hydrobupropion (cpd24411) in ModelSEED biochemistry

formula C13H21ClNO, charge 1, mass 241.0; SMILES C[C@H]([NH2+]C(C)(C)C)[C@H](O)c1cccc(Cl)c1; InChIKey NDPTTXIBLSWNSF-CABZTGNLSA-O

Synonyms: erythrohydrobupropion

MetaCyc CPD-3482

Consumed in:
- R,S-hydrobupropion => 2 H+ + Bupropion (rxn26843)
- Acceptor + R,S-hydrobupropion <=> Bupropion + Donor-H2 (rxn47380)